Pentose Phosphate Pathway in Sinorhizobium meliloti 1021
Subsystem of OptFlux repository model iHZ565, a genome-scale metabolic model of Sinorhizobium meliloti 1021. It holds 11 reactions and 14 genes.

1. glucose 6-phosphate dehydrogenase, EC 1.1.1.49
   D-Glucose 6-phosphate + NADP+ → 6-phospho-D-glucono-1,5-lactone + H+ + NADPH  (cytosol)
   Genes: SMc03070

2. 6-phosphogluconolactonase, EC 3.1.1.31
   6-phospho-D-glucono-1,5-lactone + H2O → 6-Phospho-D-gluconate + H+  (cytosol)
   Genes: SMc03069

3. 6-phosphogluconate dehydratase, EC 4.2.1.12
   6-Phospho-D-gluconate → 2-Dehydro-3-deoxy-D-gluconate 6-phosphate + H2O  (cytosol)
   Genes: SMc03068

4. 2-dehydro-3-deoxy-phosphogluconate aldolase, EC 4.1.2.14
   2-Dehydro-3-deoxy-D-gluconate 6-phosphate → Glyceraldehyde 3-phosphate + Pyruvate  (cytosol)
   Genes: (SMc02043) or (SMc03153)

5. transketolase, EC 2.2.1.1
   alpha-D-Ribose 5-phosphate + D-Xylulose 5-phosphate ⇌ Glyceraldehyde 3-phosphate + Sedoheptulose 7-phosphate  (cytosol)
   Genes: SMc03978

6. transaldolase, EC 2.2.1.2
   Glyceraldehyde 3-phosphate + Sedoheptulose 7-phosphate ⇌ D-Erythrose 4-phosphate + D-Fructose 6-phosphate  (cytosol)
   Genes: SMc02495

7. transketolase, EC 2.2.1.1
   D-Erythrose 4-phosphate + D-Xylulose 5-phosphate ⇌ D-Fructose 6-phosphate + Glyceraldehyde 3-phosphate  (cytosol)
   Genes: SMc03978

8. phosphogluconate dehydrogenase, EC 1.1.1.44
   6-Phospho-D-gluconate + NADP+ → CO2 + NADPH + D-Ribulose 5-phosphate  (cytosol)
   Genes: SMc04262

9. ribulose 5-phosphate 3-epimerase, EC 5.1.3.1
   D-Ribulose 5-phosphate ⇌ D-Xylulose 5-phosphate  (cytosol)
   Genes: (SM_b20195) or (SMc00511)

10. ribose-5-phosphate isomerase, EC 5.3.1.6
   alpha-D-Ribose 5-phosphate ⇌ D-Ribulose 5-phosphate  (cytosol)
   Genes: (SM_b20371) or (SMc00152) or (SMc01613)

11. ribokinase reversible, EC 2.7.1.15
   ATP + D-Ribose ⇌ ADP + H+ + alpha-D-Ribose 5-phosphate  (cytosol)
   Genes: SMc01103